Ortholog: xylobiose transport system permease protein
KEGG ortholog K17327
Symbol: bxlF

## Pathways
ABC transporters (map02010)

## Functional classification
KEGG Orthology (KO) > Brite Hierarchies > Protein families: signaling and cellular processes > Transporters
Transporters > ABC transporters, prokaryotic type > Saccharide, polyol, and lipid transporters > Xylobiose transporter

## Cross-references
COG: COG1175
TC: 3.A.1.1.21

## References
Tsujibo H et al. Molecular characterization of a high-affinity xylobiose transporter of Streptomyces thermoviolaceus OPC-520 and its transcriptional regulation. J Bacteriol 186:1029-37 (2004) doi:10.1128/JB.186.4.1029-1037.2004
